Possible Homo sapiens genes, matched automatically to the figure's text: PFKL, G6PD, PHGDH, PSAT1, GLS2

Caption: Metabolic signaling regulated by p73. The p73 regulates expression of glucose-6-phosphate dehydrogenase, inducing pentose phosphate pathway and anaerobic glycolysis [, , , ] glutathione production and response to oxidative stress and xenobiotics [–]. Further down the glycolysis pathway, TAp73 transcriptionally regulates liver type phosphofructokinase-1 (PFKL) that enhances glycolysis rate [] and enzymes of the serine/glycine biosynthesis [] necessary for cell growth in serine deprivation and regulation of pyruvate kinase (PMK2) which activity is associated with lactate production and cancerogenesis [, ]. Further, p73 regulates expression of the glutaminase-2, which converts glutamine to glutamate influencing glutathione synthesis []
Paper: The p53 family member p73 in the regulation of cell stress response. Julian M. Rozenberg, et al. Biol Direct. 2021;16:23. PMC8577020, F5
Pathway figure: P53 family member p73 in the regulation of cell stress response
